Carbon fixation pathways in prokaryotes in Acinetobacter baumannii AB5075
Subsystem of Curated model of A. baumannii AB5075 (BioModels MODEL2406250009), a genome-scale metabolic model of Acinetobacter baumannii AB5075. It holds 26 reactions and 43 genes.
The model assigns no subsystems; reactions are grouped by the KEGG pathway of their KEGG reaction, so a group may be only a fragment of its pathway.

- Acetate + ATP ⇌ Acetyl phosphate + ADP in the cytosol. Acetate kinase (EC 2.7.2.15, 2.7.2.1), encoded by ABUW_2350 or ABUW_3395.
- Acetyl-CoA + Phosphate ⇌ Acetyl phosphate + CoA in the cytosol. Phosphotransacetylase (EC 2.3.1.8), encoded by ABUW_3396.
- Citrate ⇌ Cis-Aconitate + H2O in the cytosol. Aconitase (half-reaction A, Citrate hydro-lyase) (EC 4.2.1.3), encoded by ABUW_1593 or ABUW_3346.
- Cis-Aconitate + H2O ⇌ Isocitrate in the cytosol. Aconitase (half-reaction B, Isocitrate hydro-lyase) (EC 4.2.1.3), encoded by ABUW_1593 or ABUW_3346.
- Isocitrate + NADP+ ⇌ 2-Oxoglutarate + CO2 + NADPH in the cytosol. Isocitrate dehydrogenase (NADP) (EC 1.1.1.42), encoded by ABUW_1072 or ABUW_1074.
- Acetate + ATP + CoA → Acetyl-CoA + AMP + Diphosphate in the cytosol. Acetyl-CoA synthetase (EC 6.2.1.1), encoded by ABUW_0175.
- 2 Acetyl-CoA ⇌ Acetoacetyl-CoA + CoA in the cytosol. Acetyl-CoA C-acetyltransferase (EC 2.3.1.9), encoded by ABUW_1872 or ABUW_0647 or ABUW_0638 or ABUW_1674 or ABUW_3573.
- Acetoacetyl-CoA + H+ + NADH ⇌ (S)-3-Hydroxybutanoyl-CoA + NAD+ in the cytosol. 3-hydroxyacyl-CoA dehydrogenase (acetoacetyl-CoA) (EC 1.1.1.35), encoded by ABUW_2623.
- (S)-3-Hydroxybutanoyl-CoA ⇌ Crotonoyl-CoA + H2O in the cytosol. 3-hydroxyacyl-CoA dehydratase (3-hydroxybutanoyl-CoA) (EC 4.2.1.55, 4.2.1.150, 4.2.1.17), encoded by ABUW_3572 or ABUW_0488 or ABUW_3307 or ABUW_3779.
- (S)-3-Hydroxybutanoyl-CoA + NAD+ → Acetoacetyl-CoA + H+ + NADH in the cytosol. 3-hydroxyacyl-CoA dehydrogenase (acetoacetyl-CoA) (EC 1.1.1.35), encoded by ABUW_1572 or ABUW_0681 or ABUW_3572.
- Acetoacetyl-CoA + CoA → 2 Acetyl-CoA in the cytosol. 3-ketoacyl-CoA thiolase (EC 2.3.1.9), encoded by ABUW_1674 or ABUW_0647 or ABUW_3573.
- Acetyl-CoA + ATP + Bicarbonate → ADP + H+ + Malonyl-CoA + Phosphate in the cytosol. Acetyl-CoA carboxylase (EC 6.4.1.2), encoded by (ABUW_1697 and ABUW_1696 and ABUW_3274) or ABUW_3274 or (ABUW_1696 and ABUW_0623 and ABUW_3274) or (ABUW_1697 and ABUW_0623 and ABUW_1696 and ABUW_3274).
- ATP + Formate + 5,6,7,8-Tetrahydrofolate → 10-Formyltetrahydrofolate + ADP + Phosphate in the cytosol. Formate-tetrahydrofolate ligase (EC 6.3.4.3), no gene assigned.
- H2O + 5,10-Methenyltetrahydrofolate ⇌ 10-Formyltetrahydrofolate + H+ in the cytosol. Methenyltetrahydrofolate cyclohydrolase (EC 3.5.4.9, 1.5.1.15), encoded by ABUW_0907.
- Fumarate + H2O ⇌ L-Malate in the cytosol. Fumarase (EC 4.2.1.2), encoded by ABUW_1722 or ABUW_3397.
- L-Malate + NAD+ ⇌ H+ + NADH + Oxaloacetate in the cytosol. Malate dehydrogenase (EC 1.1.1.37, 1.1.1.299), encoded by ABUW_0467.
- H+ + Malonate semialdehyde + NADPH → 3-Hydroxypropanoate + NADP+ in the cytosol. Malonic semialdehyde reductase (EC 1.1.1.298, 1.1.1.-), encoded by ABUW_1038.
- 5,10-Methylenetetrahydrofolate + NADP+ ⇌ 5,10-Methenyltetrahydrofolate + NADPH in the cytosol. Methylenetetrahydrofolate dehydrogenase (NADP) (EC 1.5.1.5), encoded by ABUW_0907.
- ATP + Bicarbonate + Propanoyl-CoA → ADP + H+ + (S)-Methylmalonyl-CoA + Phosphate in the cytosol. Propionyl-CoA carboxylase (EC 6.4.1.3), encoded by ABUW_2453 or ABUW_0486 or (ABUW_0486 and ABUW_2603).
- (R)-Methylmalonyl-CoA ⇌ (S)-Methylmalonyl-CoA in the cytosol. Methylmalonyl-CoA epimerase (EC 5.1.99.1), encoded by ABUW_0640.
- ATP + H2O + Pyruvate → AMP + 2 H+ + Phosphoenolpyruvate + Phosphate in the cytosol. Phosphoenolpyruvate synthase (EC 2.7.9.2), encoded by ABUW_1555.
- CO2 + H2O + Phosphoenolpyruvate → H+ + Oxaloacetate + Phosphate in the cytosol. Phosphoenolpyruvate carboxylase (EC 4.1.1.31), encoded by ABUW_0031.
- FADH2 + Fumarate → FAD + Succinate in the cytosol. Succinate dehydrogenase (EC 1.3.5.1), encoded by (ABUW_0870 and ABUW_0868 and ABUW_0871) or (ABUW_0870 and ABUW_0868 and ABUW_0869 and ABUW_0871).
- ATP + CoA + Succinate ⇌ ADP + Phosphate + Succinyl-CoA in the cytosol. Succinyl-CoA synthetase (ADP-forming) (EC 6.2.1.5), encoded by ABUW_0876 or (ABUW_0875 and ABUW_0876).
- Succinyl-CoA → (R)-Methylmalonyl-CoA in the cytosol. Methylmalonyl-CoA mutase (EC 5.4.99.2), encoded by ABUW_3213.
- H+ + NADPH + Succinyl-CoA ⇌ CoA + NADP+ + Succinic semialdehyde in the cytosol. Succinyl-coA reductase (NADPH) (EC 1.2.1.76), encoded by ABUW_2492.

Genes: ABUW_1872, ABUW_0647, ABUW_0638, ABUW_1674, ABUW_3573, ABUW_1697, ABUW_1696, ABUW_3274, ABUW_0623, ABUW_2350, ABUW_3395, ABUW_1593, ABUW_3346, ABUW_0175, ABUW_3572, ABUW_0488, ABUW_3307, ABUW_3779, ABUW_1722, ABUW_3397, ABUW_2623, ABUW_1572, ABUW_0681, ABUW_1072, ABUW_1074, ABUW_0467, ABUW_0640, ABUW_3213, ABUW_1038, ABUW_0907, ABUW_0031, ABUW_2453, ABUW_0486, ABUW_2603, ABUW_1555, ABUW_3396, ABUW_2492, ABUW_0870, ABUW_0868, ABUW_0871, ABUW_0869, ABUW_0876, ABUW_0875